Type: protein
Organism: Homo sapiens

Targets:
[this protein] up-regulates the activity of PLK1 by binding. PMID 26259146
[this protein] is a component of CyclinA2/[this protein] (complex). PMID 29870721
[this protein] is a component of CyclinB/[this protein] (complex). PMID 25603287
[this protein] up-regulates the activity of AKAP12 by phosphorylation at Thr767. PMID 23063527
[this protein] up-regulates the activity of AMBRA1 by phosphorylation at Ser1252, Thr1238. PMID 37584777
[this protein] up-regulates ANAPC1 by phosphorylation at Ser355. PMID 14657031
[this protein] up-regulates AR by phosphorylation at Ser83. PMID 21799006
[this protein] up-regulates the activity of BAD by phosphorylation at Ser91. PMID 24677263
[this protein] up-regulates the activity of BCL2 by phosphorylation at Thr56. PMID 10766756
[this protein] up-regulates the activity of BCL2L11 by phosphorylation at Ser104. PMID 22071694
[this protein] up-regulates BIRC5 by phosphorylation at Thr34. PMID 11861764
[this protein] up-regulates BRCA1 by phosphorylation at Ser1191, Ser1189, Ser1497. PMID 19683496, PMID 10550055
[this protein] up-regulates BUB1 by phosphorylation at Thr609. PMID 16760428
[this protein] up-regulates BUB1B by phosphorylation at Thr620. PMID 17785528
[this protein] up-regulates the activity of CC2D1A by phosphorylation at Ser208; acting in CyclinB/[this protein]. PMID 20171170
[this protein] up-regulates the activity of CDC14A by phosphorylation at Ser549. PMID 30089874
[this protein] up-regulates CDC16 by phosphorylation at Ser560. PMID 14657031
[this protein] up-regulates CDC23 by phosphorylation at Thr565. PMID 14657031
[this protein] up-regulates CDC25A by phosphorylation at Ser18, Ser116; acting in CyclinB/[this protein]. PMID 12411508
[this protein] up-regulates CDC25B by phosphorylation at Ser321, Ser160; acting in CyclinB/[this protein]. PMID 20801879, PMID 12107172
[this protein] up-regulates CDC25C by phosphorylation at Thr67, Ser214, Thr48, Thr130, Ser122; acting in CyclinB/[this protein]. PMID 10864927, PMID 10037602, PMID 8119945
[this protein] up-regulates CDC27 by phosphorylation at Thr446, Ser426. PMID 14657031
[this protein] up-regulates the activity of CDC5L by phosphorylation. PMID 27210759
[this protein] up-regulates CDC7 by phosphorylation at Thr376. PMID 10846177
[this protein] up-regulates the activity of CDH1 by phosphorylation. PMID 18500339
[this protein] up-regulates CHEK1 by phosphorylation at Ser286, Ser301. PMID 21765472
[this protein] up-regulates CKAP2 by phosphorylation at Thr623; acting in CyclinB/[this protein]. PMID 19369249
[this protein] up-regulates the activity of CLASP2 by phosphorylation at Ser1234. PMID 23045552
[this protein] up-regulates the activity of CLIP1 by phosphorylation at Thr287. PMID 19687009
[this protein] up-regulates the activity of CPEB1 by phosphorylation. PMID 21145160
[this protein] up-regulates CSNK2A1 by phosphorylation at Thr344, Ser362, Thr360, Ser370. PMID 7592773, PMID 19941816
[this protein] up-regulates CSNK2B by phosphorylation at Ser209. PMID 7578274
[this protein] up-regulates the activity of DCTN6 by phosphorylation at Thr186. PMID 23455152
[this protein] up-regulates the activity of DNM1L by phosphorylation at Ser616. PMID 26352374
[this protein] up-regulates DNMT1 by phosphorylation at Ser154. PMID 21565170
[this protein] up-regulates the quantity of DUT by phosphorylation at Ser11. PMID 8631817
[this protein] up-regulates E2F1 by phosphorylation at Ser332, Ser337. PMID 8087847
[this protein] up-regulates ECT2 by phosphorylation at Thr444, Thr846; acting in CyclinB/[this protein]. PMID 16247472
[this protein] up-regulates the activity of EIF4G2 by phosphorylation at Thr508. PMID 29530922
[this protein] up-regulates ERCC6L by phosphorylation at Thr1063. PMID 17218258
[this protein] up-regulates FANCG by phosphorylation at Ser387. PMID 15367677
[this protein] up-regulates the activity of FMNL2 by phosphorylation at Ser1016. PMID 29930204
[this protein] up-regulates FOXK2 by phosphorylation at Ser373, Ser428. PMID 20810654
[this protein] up-regulates FOXM1 by phosphorylation at Ser251, Thr611; acting in CyclinB/[this protein]. PMID 19737929
[this protein] up-regulates the activity of HASPIN by phosphorylation at Thr128. PMID 24413556
[this protein] up-regulates the activity of HIF1A by phosphorylation at Ser668. PMID 24189531
[this protein] up-regulates INCENP by phosphorylation at Thr412. PMID 16378098
[this protein] up-regulates KAT5 by phosphorylation at Ser86, Ser90. PMID 16103124
[this protein] up-regulates KAT7 by phosphorylation at Thr88, Thr85. PMID 18250300
[this protein] up-regulates KIF11 by phosphorylation at Thr926. PMID 9235942
[this protein] up-regulates the activity of KIF11 by phosphorylation at Thr926. PMID 19001501
[this protein] up-regulates the activity of KIF20B by phosphorylation at Thr1644. PMID 11470801
[this protein] up-regulates the activity of KIF22 by phosphorylation at Thr463; acting in CyclinB/[this protein]. PMID 12727876
[this protein] up-regulates the activity of KIF4A by phosphorylation at Thr1161. PMID 29771379
[this protein] stabilizes KIFC1 by phosphorylation at Ser6. PMID 24510915
[this protein] stabilizes KMT5A by phosphorylation at Ser100. PMID 20966048
[this protein] up-regulates KRT18 by phosphorylation at Ser34. PMID 9524113
[this protein] up-regulates KRT8 by phosphorylation at Ser432. PMID 9524113
[this protein] up-regulates LATS1 by phosphorylation at Ser613; acting in CyclinB/[this protein]. PMID 12372621
[this protein] up-regulates the activity of LIG1 by phosphorylation at Ser76. PMID 12851383
[this protein] up-regulates LMNA by phosphorylation at Ser392, Ser390, Ser22. PMID 18815303
[this protein] up-regulates the activity of MAPK3 by phosphorylation at Ser343. PMID 26459638
[this protein] up-regulates MAPK6 by phosphorylation at Ser705, Ser684, Ser688, Thr698; acting in CyclinB/[this protein]. PMID 20236090
[this protein] up-regulates the activity of MASTL by phosphorylation at Thr207, Thr194. PMID 22354989
[this protein] up-regulates MPLKIP by phosphorylation at Thr120, Ser104, Ser93. PMID 17310276
[this protein] up-regulates NDE1 by phosphorylation. PMID 16682949
[this protein] up-regulates the activity of NDE1 by phosphorylation. PMID 12556484
[this protein] up-regulates the activity of NDEL1 by phosphorylation at Ser242, Thr219, Thr245. PMID 12556484
[this protein] up-regulates the activity of NDUFA12 by phosphorylation at Thr120, Thr142. PMID 24746669
[this protein] up-regulates the activity of NDUFB6 by phosphorylation at Ser29, Thr5, Ser55. PMID 24746669
[this protein] up-regulates the activity of NDUFS2 by phosphorylation at Ser364. PMID 24746669
[this protein] up-regulates the activity of NDUFV1 by phosphorylation at Thr383. PMID 24746669
[this protein] up-regulates the activity of NDUFV3 by phosphorylation at Ser105. PMID 24746669
[this protein] up-regulates the activity of NEDD1 by phosphorylation at Ser460, Thr550. PMID 21690413, PMID 19509060
[this protein] up-regulates the activity of NEK9 by phosphorylation at Thr210. PMID 21642957
[this protein] up-regulates NFAT5 by phosphorylation at Thr135. PMID 21209322
[this protein] up-regulates the activity of NIFK by phosphorylation at Thr238. PMID 16244663
[this protein] up-regulates the activity of NINL by phosphorylation at Ser185. PMID 20890132
[this protein] up-regulates NME1 by phosphorylation at Ser120; acting in CyclinB/[this protein]. PMID 18234856
[this protein] up-regulates the activity of NTHL1 by phosphorylation. PMID 27203178
[this protein] up-regulates the activity of NUP210 by phosphorylation at Ser1881. PMID 8672508
[this protein] up-regulates the activity of ODF2 by phosphorylation at Ser820. PMID 19386263
[this protein] up-regulates ORC1 by phosphorylation at Thr375, Ser258, Ser273. PMID 11931757
[this protein] up-regulates the activity of OSBP2 by phosphorylation. PMID 30925160
[this protein] up-regulates the activity of PAPOLA by phosphorylation at Ser558, Ser545, Ser537. PMID 34048556
[this protein] up-regulates PITPNM1 by phosphorylation at Ser382, Thr287. PMID 15125835
[this protein] up-regulates the activity of PKN1 by phosphorylation at Ser533, Ser537, Ser562, Ser916. PMID 31981797
[this protein] up-regulates the activity of PPP1R13L by phosphorylation at Ser113, Ser84. PMID 30105797
[this protein] up-regulates the activity of PRPS1 by phosphorylation at Ser103. PMID 31253668
[this protein] up-regulates the activity of PTPN1 by phosphorylation at Ser386. PMID 23348582
[this protein] up-regulates PTTG1 by phosphorylation at Ser165. PMID 10656688
[this protein] up-regulates the activity of PTTG2 by phosphorylation at Ser165. PMID 10656688
[this protein] up-regulates the quantity of RAB11FIP3 by phosphorylation at Ser102. PMID 22401586
[this protein] up-regulates the activity of RAD9A by phosphorylation at Ser277, Thr292, Thr355, Ser336, Ser328. PMID 12734188
[this protein] up-regulates the activity of RANBP2 by phosphorylation at Ser2251, Ser2280, Thr2153, Ser2276, Ser2246. PMID 26051540
[this protein] up-regulates RANGAP1 by phosphorylation at Thr409, Ser442, Ser428; acting in CyclinB/[this protein]. PMID 15037602
[this protein] up-regulates the activity of RCC1 by phosphorylation at Ser387, Ser11, Thr274, Ser2. PMID 15014043
[this protein] up-regulates the activity of RECQL4 by phosphorylation at Ser251. PMID 29229926
[this protein] up-regulates the activity of RNF138 by phosphorylation at Thr27. PMID 38309501
[this protein] up-regulates the activity of RNMT by phosphorylation at Thr77. PMID 26942677
[this protein] up-regulates the activity of RPA2 by phosphorylation at Ser29, Ser23. PMID 1318195
[this protein] up-regulates RPS3 by phosphorylation at Thr221. PMID 21871177
[this protein] up-regulates RPS6KB1 by phosphorylation at Ser434, Thr444, Ser394. PMID 9271440, PMID 15774499, PMID 11705993, PMID 12586835
[this protein] up-regulates the activity of RUNX1 by phosphorylation at Ser276. PMID 16046550
[this protein] up-regulates RUNX1 by phosphorylation at Ser266, Ser21, Ser249, Thr273, Ser397; acting in CyclinB/[this protein]. PMID 16046550, PMID 21059642
[this protein] up-regulates RUNX2 by phosphorylation at Ser465. PMID 16407259
[this protein] up-regulates the activity of SGO1 by phosphorylation at Thr346. PMID 24055156
[this protein] up-regulates SIRT1 by phosphorylation at Ser540; acting in CyclinB/[this protein]. PMID 19107194
[this protein] up-regulates the activity of SIRT3 by phosphorylation at Thr150, Ser159. PMID 26141949
[this protein] up-regulates the activity of SKA3 by phosphorylation at Thr358, Thr360. PMID 28479321
[this protein] up-regulates SP1 by phosphorylation at Thr739; acting in CyclinB/[this protein]. PMID 20150555
[this protein] up-regulates SQSTM1 by phosphorylation at Ser272, Thr269; acting in CyclinB/[this protein]. PMID 20974803
[this protein] up-regulates SREBF1 by phosphorylation at Ser439; acting in CyclinB/[this protein]. PMID 16880739
[this protein] up-regulates the activity of STMN1 by phosphorylation at Ser38, Ser25. PMID 8125092
[this protein] up-regulates SYN3 by phosphorylation at Ser470. PMID 14732590
[this protein] up-regulates the activity of TERT by phosphorylation at Thr249. PMID 32214089
[this protein] up-regulates the activity of TEX14 by phosphorylation. PMID 22405274
[this protein] up-regulates the activity of TFCP2L1 by phosphorylation at Thr177. PMID 31709755
[this protein] up-regulates the activity of TOB2 by phosphorylation at Ser254. PMID 32404348
[this protein] up-regulates the activity of TOP1 by phosphorylation at Ser394, Ser112. PMID 18408216
[this protein] up-regulates the activity of TP53 by phosphorylation at Ser315; acting in CyclinB/[this protein]. PMID 24173284
[this protein] up-regulates the activity of TREH by phosphorylation. PMID 31468142
[this protein] up-regulates UBA1 by phosphorylation at Ser4, Ser835. PMID 9099746, PMID 7724583, PMID 7673335
[this protein] up-regulates UBE2A by phosphorylation at Ser120. PMID 11953320
[this protein] up-regulates the activity of UBE2I by phosphorylation. PMID 22509284
[this protein] up-regulates the activity of USP1 by phosphorylation at Ser313. PMID 23116119
[this protein] up-regulates USP16 by phosphorylation at Ser552. PMID 24013421
[this protein] up-regulates the activity of USP22 by phosphorylation. PMID 27030811
[this protein] up-regulates the activity of USP9X by phosphorylation at Ser2547. PMID 32152317
[this protein] up-regulates the activity of VHL by phosphorylation at Ser80. PMID 36813923
[this protein] up-regulates the activity of WAC by phosphorylation at Thr482, Thr457, Thr471, Thr244. PMID 30021153
[this protein] up-regulates the activity of YAP1 by phosphorylation at Ser367, Thr143, Ser138, Thr119, Ser289. PMID 26933062, PMID 24101154
[this protein] up-regulates the activity of ZYX by phosphorylation. PMID 10831611
[this protein] down-regulates the activity of ABI1 by phosphorylation at Ser216. PMID 21900237
[this protein] down-regulates the activity of ATAD5 by phosphorylation at Ser653. PMID 31875566
[this protein] down-regulates the activity of BCL2 by phosphorylation. PMID 19917720
[this protein] down-regulates the activity of BCL2L1 by phosphorylation. PMID 19917720
[this protein] down-regulates CASP8 by phosphorylation at Ser387; acting in CyclinB/[this protein]. PMID 20937773
[this protein] down-regulates CASP9 by phosphorylation at Thr125; acting in CyclinB/[this protein]. PMID 16287866, PMID 17466630
[this protein] down-regulates the activity of CCNY by phosphorylation. PMID 30154440
[this protein] down-regulates the activity of CDC20 by phosphorylation. PMID 29971233
[this protein] down-regulates CDC25C by phosphorylation at Ser168. PMID 8119945, PMID 10037602
[this protein] down-regulates the activity of CDCA5 by phosphorylation at Ser126, Ser164, Ser83, Ser139, Ser33, Thr151. PMID 23901111
[this protein] down-regulates CDKN1B by phosphorylation at Thr187. PMID 10931950
[this protein] destabilizes CENPA by phosphorylation at Ser68. PMID 34758320
[this protein] down-regulates CEP55 by phosphorylation at Ser425, Ser428. PMID 16198290
[this protein] down-regulates the activity of CGAS by phosphorylation at Ser305. PMID 32351706
[this protein] down-regulates the activity of CHMP7 by phosphorylation at Ser3, Ser441. PMID 34286694
[this protein] down-regulates the activity of CLN3 by phosphorylation. PMID 23217712
[this protein] destabilizes CREM by phosphorylation at Ser277. PMID 11466319
[this protein] down-regulates the quantity of CREM by phosphorylation at Ser271. PMID 21767532
[this protein] down-regulates CUX1 by phosphorylation at Ser1270, Ser1237. PMID 11584018
[this protein] down-regulates DDX3X by phosphorylation at Thr323, Thr204; acting in CyclinB/[this protein]. PMID 16280325
[this protein] destabilizes DES by phosphorylation at Ser31. PMID 32042098
[this protein] down-regulates the activity of DIAPH1 by phosphorylation. PMID 30816115
[this protein] down-regulates ECT2 by phosphorylation at Thr373; acting in CyclinB/[this protein]. PMID 16170345
[this protein] down-regulates EEF2K by phosphorylation at Ser359. PMID 18337751
[this protein] down-regulates EGFR by phosphorylation at Ser1026. PMID 8360196
[this protein] down-regulates the activity of EIF4EBP1 by phosphorylation at Thr70. PMID 11553333
[this protein] down-regulates the activity of ELAVL1 by phosphorylation at Ser202. PMID 22936947
[this protein] destabilizes EP300 by phosphorylation at Ser2039, Ser1038. PMID 24530506
[this protein] down-regulates the quantity of EP300 by phosphorylation at Ser2039, Ser1038. PMID 24530506
[this protein] down-regulates the activity of EPN1 by phosphorylation at Ser382. PMID 10764745
[this protein] down-regulates ERF by phosphorylation; acting in CyclinB/[this protein]. PMID 7588608
[this protein] down-regulates ESCO1 by phosphorylation. PMID 23314252
[this protein] down-regulates ESPL1 by phosphorylation at Ser1126. PMID 11747808
[this protein] down-regulates EZH2 by phosphorylation at Thr487, Thr345. PMID 21659531
[this protein] destabilizes FBXO5 by phosphorylation. PMID 12791267
[this protein] down-regulates the activity of FEN1 by phosphorylation at Ser187. PMID 12853968
[this protein] down-regulates FOXO (protein family) by phosphorylation at Ser249. PMID 18408765
[this protein] down-regulates FOXO1 by phosphorylation at Ser249. PMID 18408765
[this protein] destabilizes GATA2 by phosphorylation at Thr176. PMID 25670854
[this protein] down-regulates GOLGA2 by phosphorylation at Ser37. PMID 9753325
[this protein] down-regulates the activity of GORASP1 by phosphorylation at Ser274. PMID 15834132
[this protein] down-regulates the activity of HEXIM1 by phosphorylation. PMID 22918952
[this protein] down-regulates HMGA1 by phosphorylation at Thr53, Thr78, Ser36. PMID 17960875, PMID 1939057
[this protein] down-regulates HMGA2 by phosphorylation at Ser59, Ser44. PMID 10636877
[this protein] down-regulates IREB2 by phosphorylation at Ser157; acting in CyclinB/[this protein]. PMID 18574241
[this protein] down-regulates the activity of KDM5B by phosphorylation at Ser1456. PMID 31776402
[this protein] down-regulates KIF2C by phosphorylation at Thr537. PMID 20368358
[this protein] down-regulates LBR by phosphorylation at Ser71. PMID 14718546
[this protein] down-regulates MAP2K1 by phosphorylation at Thr286, Thr292. PMID 8114697
[this protein] down-regulates the activity of MAP3K11 by phosphorylation at Ser548. PMID 35843311
[this protein] down-regulates MAP4 by phosphorylation at Ser787, Ser696. PMID 9398320, PMID 10791892
[this protein] down-regulates the activity of MAP4 by phosphorylation at Ser787. PMID 10791892
[this protein] destabilizes MCL1 by phosphorylation at Thr92; acting in CyclinB/[this protein]. PMID 20526282
[this protein] down-regulates the activity of MCM4 by phosphorylation at Thr19. PMID 12714602
[this protein] down-regulates MDM4 by phosphorylation at Ser96. PMID 15735705
[this protein] down-regulates MEK1/2 (protein family) by phosphorylation. PMID 8114697
[this protein] destabilizes MORC2 by phosphorylation at Thr717, Thr733. PMID 36967563
[this protein] down-regulates MYOD1 by phosphorylation at Ser200, Ser5; acting in CyclinB/[this protein]. PMID 14749395, PMID 21902831
[this protein] down-regulates the activity of NCKAP5L by phosphorylation. PMID 26549230
[this protein] down-regulates NCOA3 by phosphorylation at Ser728; acting in CyclinB/[this protein]. PMID 22163316
[this protein] destabilizes NINL by phosphorylation at Ser589. PMID 20890132
[this protein] down-regulates the activity of NPM1 by phosphorylation at Thr234, Thr237, Thr199; acting in CyclinB/[this protein]. PMID 14670079, PMID 12058066, PMID 11278991
[this protein] down-regulates the activity of NSFL1C by phosphorylation at Ser140. PMID 12810701
[this protein] down-regulates the activity of NUCKS1 by phosphorylation at Ser181. PMID 12413487
[this protein] down-regulates NUMA1 by phosphorylation at Thr2055. PMID 23921553
[this protein] down-regulates the activity of NUP35 by phosphorylation. PMID 29065306
[this protein] down-regulates NUP50 by phosphorylation at Ser221. PMID 19767751
[this protein] down-regulates the activity of NUP98 by phosphorylation at Ser612, Thr670, Ser623. PMID 21335236
[this protein] down-regulates NUSAP1 by phosphorylation at Thr338, Thr300. PMID 22101338
[this protein] destabilizes PDCD1 by phosphorylation at Ser261. PMID 36104103
[this protein] down-regulates the activity of PIK3C2A by phosphorylation at Ser259. PMID 12719431
[this protein] down-regulates PIK3C3 by phosphorylation at Thr159. PMID 20513426
[this protein] down-regulates the activity of PKMYT1 by phosphorylation. PMID 21325631
[this protein] down-regulates PLEC by phosphorylation at Thr4539; acting in CyclinB/[this protein]. PMID 8626512, PMID 19709076
[this protein] down-regulates PML by phosphorylation. PMID 21840486
[this protein] down-regulates the activity of PP1 (protein family) by phosphorylation. PMID 12202491
[this protein] destabilizes PPM1D by phosphorylation at Ser40. PMID 33309518
[this protein] down-regulates the activity of PPP1CA by phosphorylation at Thr320. PMID 12202491
[this protein] down-regulates the activity of PPP6R2 by phosphorylation at Ser771. PMID 29764989
[this protein] down-regulates PRDX1 by phosphorylation at Thr90. PMID 11986303
[this protein] down-regulates the activity of PSRC1 by phosphorylation. PMID 21473853
[this protein] down-regulates PTHLH by phosphorylation at Thr121. PMID 10373465
[this protein] down-regulates the activity of RAB1A by phosphorylation. PMID 1902553
[this protein] down-regulates RB1 by phosphorylation at Thr373, Ser249, Thr252, Ser811, Ser807. PMID 1756735
[this protein] down-regulates the activity of REPS2 by phosphorylation at Ser463. PMID 10764745
[this protein] down-regulates the activity of RFC1 by phosphorylation at Thr506. PMID 12930972
[this protein] down-regulates RRM2 by phosphorylation at Thr33. PMID 22632967
[this protein] destabilizes RUNX1 by phosphorylation at Ser276. PMID 17015473
[this protein] down-regulates SAMHD1 by phosphorylation at Thr592. PMID 23602554
[this protein] down-regulates SIRT2 by phosphorylation at Ser368. PMID 17488717
[this protein] destabilizes SLBP by phosphorylation at Thr62. PMID 18490441
[this protein] down-regulates the activity of SLC9A3R1 by phosphorylation at Ser280. PMID 20937695
[this protein] down-regulates the activity of STIL by phosphorylation. PMID 27112295
[this protein] down-regulates STIM1 by phosphorylation at Ser668. PMID 19881501
[this protein] down-regulates the activity of STIP1 by phosphorylation at Thr198, Thr332, Ser189. PMID 14754904
[this protein] down-regulates the activity of SUN1 by phosphorylation at Ser334, Ser48. PMID 25482198
[this protein] destabilizes TAZ by phosphorylation. PMID 26183396
[this protein] destabilizes TEX14 by phosphorylation at Thr727, Thr728, Thr618. PMID 22405274
[this protein] down-regulates TK1 by phosphorylation at Ser13. PMID 12435275, PMID 14697231
[this protein] down-regulates the activity of TP53BP1 by phosphorylation at Ser1678. PMID 30685087
[this protein] down-regulates the activity of TP73 by phosphorylation at Thr86; acting in CyclinB/[this protein]. PMID 12676926
[this protein] down-regulates the activity of TPX2 by phosphorylation at Thr72. PMID 25688093
[this protein] down-regulates TSC1 by phosphorylation at Thr1047, Ser584, Thr417; acting in CyclinB/[this protein]. PMID 14551205
[this protein] down-regulates the activity of UBXN2B by phosphorylation at Thr59, Ser56. PMID 23500464
[this protein] destabilizes USP24 by phosphorylation at Ser1616, Ser2047, Ser2604. PMID 27991932
[this protein] down-regulates the activity of VCPIP1 by phosphorylation at Ser768, Thr761. PMID 23500464
[this protein] destabilizes VHL by phosphorylation at Ser80. PMID 36813923
[this protein] down-regulates VIM by phosphorylation at Ser55. PMID 7983050
[this protein] down-regulates WEE1 by phosphorylation at Ser123. PMID 15070733, PMID 16085715
[this protein] down-regulates the activity of WWTR1 by phosphorylation at Thr326, Ser90, Thr346, Ser105. PMID 26375055
[this protein] destabilizes WWTR1 by phosphorylation at Ser105, Ser90, Thr285. PMID 26183396
[this protein] down-regulates ZC3HC1 by phosphorylation at Ser395; acting in CyclinB/[this protein]. PMID 17389604
[this protein] acts, with unknown effect, on APLP2 by phosphorylation at Thr736. PMID 9109675
[this protein] acts, with unknown effect, on DLG1 by phosphorylation at Ser158, Ser443. PMID 19066288
[this protein] acts, with unknown effect, on EEF1D by phosphorylation at Ser133. PMID 12551973
[this protein] acts, with unknown effect, on KHDRBS1 by phosphorylation at Thr317. PMID 9315091
[this protein] acts, with unknown effect, on MAP4 by phosphorylation at Ser696. PMID 10791892
[this protein] acts, with unknown effect, on NPM1 by phosphorylation at Ser70. PMID 19933706
[this protein] acts, with unknown effect, on PBK by phosphorylation at Thr9; acting in CyclinB/[this protein]. PMID 15541388
[this protein] acts, with unknown effect, on PTPN1 by phosphorylation at Ser386. PMID 8491187
[this protein] acts, with unknown effect, on PTPN2 by phosphorylation at Ser304. PMID 15030318
[this protein] acts, with unknown effect, on RAB5B by phosphorylation at Ser123. PMID 10403367
[this protein] acts, with unknown effect, on RAP1GAP by phosphorylation at Ser484. PMID 1406653
[this protein] acts, with unknown effect, on RPTOR by phosphorylation at Ser696, Thr706. PMID 20169205
[this protein] acts, with unknown effect, on RRM2 by phosphorylation at Ser20. PMID 9990288
[this protein] acts, with unknown effect, on TOP2A by phosphorylation at Ser1361, Ser1393, Ser1247, Ser1354. PMID 7635160
[this protein] acts, with unknown effect, on TSC1 by phosphorylation at Thr417, Ser584, Thr1047. PMID 14551205

Regulator: CDK1
Identifier: P06493
Protein name: Cyclin-dependent kinase 1